Sphinganine (cpd00623) in ModelSEED biochemistry

formula C18H40NO2, charge 1, mass 302.0; SMILES CCCCCCCCCCCCCCC[C@@H](O)[C@@H]([NH3+])CO; InChIKey OTKJDMGTUTTYMP-ZWKOTPCHSA-O

Synonyms: (2S,3R)-1,3-dihydroxyoctadecan-2-aminium; 2-Amino-1,3-dihydroxyoctadecane; C18-sphinganine; C18-sphinganine(1+); D-erythro-DHS (C18); D-erythro-dihydrosphingosine (C18); D-erythro-sphinganine (C18); D-erthyro-DHS

KEGG C00836; MetaCyc CPD-13612; ChEBI 57817; BiGG sphgn

Formed in:
- Sphingoid + FADH2 => FAD + Sphinganine (rxn02135, EC 1.3.99.-)
- H2O + H+ + Dihydroceramide <=> Carboxylic acid + Sphinganine (rxn04375, EC 3.5.1.23)
- H2O + Sphinganine 1-phosphate => Phosphate + Sphinganine (rxn04376, EC 3.1.3.-, 3.1.3.4)
- H2O + Ceramide <=> Sphinganine (rxn13174)
- Sphinganine [inside] <=> Sphinganine [outside] (rxn31884)
- H2O + H+ + Dihydroceramide <=> Sphinganine + Fatty acid (rxn39729)
- H2O + H+ + CPD3DJ-82 <=> Sphinganine + Carboxylates (rxn42883)
- H2O + H+ + an N-acylsphinganine <=> Carboxylic acid + Sphinganine (rxn50207)
- H2O + Cer(d18:0/24:0) <=> Sphinganine + tetracosanoate (rxn50244)
- H2O [inside] + ATP [inside] + Sphinganine [inside] => ADP [inside] + Phosphate [inside] + H+ [inside] + Sphinganine [outside] (rxn50852)
- H2O + N-hexanoyl-sphinganine <=> Sphinganine + Hexanoate (rxn50899)
- H2O + N-(octadecanoyl)-sphinganine <=> Sphinganine + ocdca (rxn52003)
- H2O + N-(11Z-eicosenoyl)-sphinganine <=> Sphinganine + Icosenoic acid (rxn52066)
- H2O + N-(9Z-octadecenoyl)-sphinganine <=> Oleate + Sphinganine (rxn52069)
- H2O + N-(5Z,8Z,11Z,14Z-eicosatetraenoyl)-sphinganine <=> Arachidonate + Sphinganine (rxn52070)
- H2O + N-(dodecanoyl)-sphinganine <=> Sphinganine + ddca (rxn52087)
Consumed in:
- ATP + Sphinganine <=> ADP + H+ + Sphinganine 1-phosphate (rxn02133, EC 2.7.1.91)
- NADP + Sphinganine <=> NADPH + H+ + 3-Dehydrosphinganine (rxn02134, EC 1.1.1.102)
- NADPH + O2 + H+ + Sphinganine => H2O + NADP + Phytosphingosine (rxn04381, EC 1.14.-.-, 1.14.13.169)
- Sphinganine + Acyl-CoA <=> CoA + H+ + Dihydroceramide (rxn07108, EC 2.3.1.24)
- Sphinganine + Hexacosanoyl-CoA <=> CoA + 2 H+ + Ceramide-1 Sphinganine:n-C26:0) (rxn09606)
- Sphinganine + Lignoceroyl-CoA <=> CoA + H+ + Ceramide-1 Sphinganine:n-C24:0) (rxn09607)
- Sphinganine + Long-chain acyl-CoA <=> CoA + Ceramide (rxn13020)
- Sphinganine + Fatty-Acyl-CoA <=> CoA + H+ + Plant-Ceramides-I (rxn24441, EC 2.3.1.-)
- Sphinganine + Fatty-Acyl-CoA <=> CoA + H+ + CPD3DJ-82 (rxn26727)
- Sphinganine + tetracosanoyl-CoA  (n-C24:0CoA) <=> CoA + H+ + Ceramide-1 Sphinganine:n-C24:0) (rxn30358)
- NADPH + O2 + Sphinganine => NADP + Phytosphingosine (rxn31014)
- Sphinganine + ACYL-COA <=> CoA + H+ + CPD3DJ-82 (rxn44771)
- O2 + 2 H+ + Sphinganine + 2 FERROCYTOCHROME-B5 <=> H2O + Phytosphingosine + 2 FERRICYTOCHROME-B5 (rxn44894, EC 1.14.18.5)
- Sphinganine + cerotoyl-CoA <=> CoA + H+ + Cer(d18:0/26:0) (rxn50177)
- Sphinganine + 2-hydroxyhexacosanoyl-CoA <=> CoA + H+ + N-(2-hydroxyhexacosanoyl)-sphinganine (rxn50197)
- O2 + 2 H+ + Sphinganine + 2 Fe(II)-[cytochrome b5] <=> H2O + Phytosphingosine + 2 Fe(III)-[cytochrome b5] (rxn50200)
- Sphinganine + Lignoceroyl-CoA <=> CoA + H+ + Cer(d18:0/24:0) (rxn50212)
- Sphinganine + C26-CoA <=> CoA + H+ + an N-acylsphinganine (rxn50307)
- Sphinganine + Behenoyl-CoA <=> CoA + H+ + N-docosanoylsphinganine (rxn50515)
- Palmitoyl-CoA + Sphinganine <=> CoA + H+ + C16 dihydroceramide (rxn50516)
- strcoa + Sphinganine <=> CoA + H+ + N-(octadecanoyl)-sphinganine (rxn50518)
- Sphinganine + Icosanoyl-CoA <=> CoA + H+ + N-eicosanoylsphinganine (rxn50520)
- Sphinganine + Myristoyl-CoA <=> CoA + H+ + N-(tetradecanoyl)-sphinganine (rxn50522)
- Oleoyl-CoA + Sphinganine <=> CoA + H+ + N-(9Z-octadecenoyl)-sphinganine (rxn50523)
- Sphinganine + 2-hydroxyoctadecanoyl-CoA <=> CoA + H+ + N-(2-hydroxyoctadecanoyl)-sphinganine (rxn50526)
- Sphinganine + 2-hydroxydocosanoyl-CoA <=> CoA + H+ + N-(2-hydroxydocosanoyl)-sphinganine (rxn50527)
- Sphinganine + 2-hydroxytetracosanoyl-CoA <=> CoA + H+ + N-(2-hydroxytetracosanoyl)-sphinganine (rxn50528)
- Sphinganine + 2-hydroxyhexadecanoyl-CoA <=> CoA + H+ + N-(2-hydroxyhexadecanoyl)-sphinganine (rxn50531)
- Sphinganine + Nervonoyl-CoA <=> CoA + H+ + N-(15Z-tetracosenoyl)-sphinganine (rxn50532)
- Sphinganine + (17Z)-hexacosenoyl-CoA <=> CoA + H+ + N-[(17Z)-hexacosenoyl]dihydrosphingosine (rxn50533)
- Sphinganine + octacosanoyl-CoA <=> CoA + H+ + N-(octacosanoyl)-sphinganine (rxn50534)
- Sphinganine + C26-CoA <=> CoA + H+ + Dihydroceramide (rxn50538)
- Sphinganine + 2-hydroxytetracosenoyl-CoA <=> CoA + H+ + Dihydroceramide (rxn50544)
- Sphinganine + UDP-D-galactopyranose <=> UDP + H+ + beta-D-galactosyl-(1<->1')-sphinganine (rxn51725)
- Palmitate + Sphinganine <=> H2O + C16 dihydroceramide (rxn51732)
- Sphinganine + Docosenoyl-CoA <=> CoA + H+ + N-(13Z-docosenoyl)-sphinganine (rxn55590)
- Sphinganine + 30-hydroxytriacontanoyl-CoA <=> CoA + H+ + N-(30-hydroxytriacontanoyl)-sphinganine (rxn59392)